quh (ZFIN:ZDB-GENE-070117-2293)
Organism: Danio rerio
Type: Gene Ontology causal activity model

Annotated activities:
- ZDB-GENE-070117-2293 acts causally upstream of or within heart contraction [mutant phenotype: PMID 9007249]